PLAUR (Homo sapiens): relations recorded in Comparative Toxicogenomics Database
Pathway Commons computed the links between genes from records about chemicals. Many just mean that two genes share a chemical or a treatment in the cited papers.

PLAUR controls expression of CTNNB1; LEF1; TCF7.
PLAUR has its expression controlled by AGT; ATG5 [PMID 19782465]; CD44 [PMID 12402308]; CFTR [PMID 19782465]; EGF; GH1 [PMID 23851143]; IFNA2 [PMID 12070711]; IFNG [PMID 12070711]; MAP2K1 [PMID 19782465, 25069788]; MAPK1 [PMID 17363898, 19782465]; TGFB1; TNF.
PLAUR has its state changed by AQP7 [PMID 11972053, 32406909]; AQP9 [PMID 11972053, 19341753, 32406909]; AS3MT [PMID 28537708, 32406909]; CES2 [PMID 11716702, 12171891, 15592324, 16203781, 16271446, 36191607]; CTSL [PMID 23968587, 32406909]; GSTO1 [PMID 16930657, 32406909]; HRAS [PMID 14971653, 27323401]; PNP [PMID 12928150, 19248796, 32406909]; SLCO1B1 [PMID 16479312, 32406909].
PLAUR is affected by (+)-catechin [PMID 24763279]; (1->3)-beta-D-glucan [PMID 11739494]; 17beta-estradiol [PMID 19395996, 19619570, 20660070, 22574217, 26865669, 31614463]; 2,3,7,8-tetrachlorodibenzodioxine [PMID 19619570, 19684285, 19933214, 22666406, 33387578]; 2-(2-amino-3-methoxyphenyl)chromen-4-one [PMID 22261521, 25069788]; 2-palmitoylglycerol [PMID 37199045]; 3,4-dichloroaniline [PMID 24172598]; Arsenic Trioxide [PMID 15761015, 15962302, 19128835, 19642359, 23851143]; BKM120 [PMID 36139627]; Lactic Acid [PMID 30851411]; N-acetyl-L-cysteine [PMID 22261521]; Nicotine [PMID 20061081, 22261521]; Resveratrol [PMID 22199285, 26537190]; Zinc deficiency [PMID 18593933]; acetylsalicylic acid [PMID 16893520]; aflatoxin B1 [PMID 28458013]; aldehyde [PMID 25014914]; all-trans-retinoic acid [PMID 19642359, 33167477]; amiloride [PMID 12070711]; anthra[1,9-cd]pyrazol-6(2H)-one [PMID 22261521]; aripiprazole [PMID 31476115]; aristolochic acid A [PMID 33212167]; arsenite(3-) [PMID 32406909]; benzene [PMID 21147609]; benzo[a]pyrene [PMID 21569818, 22228805, 22610609, 32234424].
PLAUR is affected by benzo[a]pyrene diol epoxide I [PMID 20382639]; beta-naphthoflavone [PMID 32151702, 32858204]; bexarotene [PMID 17178900]; biochanin A [PMID 16598420]; bis(2-ethylhexyl) phthalate [PMID 31163220]; bisphenol A [PMID 28079927, 29275510, 32145629]; butan-1-ol [PMID 29432896]; butanal [PMID 26079696]; cadmium atom [PMID 21120746, 22666406, 25069788]; calcitriol [PMID 21592394]; cannabidiol [PMID 31250491]; cannabinoid [PMID 31250491]; capsaicin [PMID 21310942]; choline [PMID 17616785]; chromium(6+) [PMID 27323401]; cisplatin [PMID 27392435, 27594783]; cobalt dichloride [PMID 19376846]; copper(II) sulfate [PMID 19549813]; crocidolite asbestos [PMID 10536123, 18687144, 25351596]; curcumin [PMID 15713895]; cycloheximide [PMID 12070711]; cyclosporin A [PMID 19770486, 21632981, 25562108]; dexamethasone [PMID 12732289, 25047013]; diallyl trisulfide [PMID 27129776]; diethylstilbestrol [PMID 26865669].
PLAUR is affected by dimethylarsinous acid [PMID 23487506]; dinophysistoxin 1 [PMID 28939011]; dioxygen [PMID 23486467]; diuron [PMID 24172598]; doxorubicin [PMID 29803840]; entinostat [PMID 27188386]; folic acid [PMID 16361273]; fulvestrant [PMID 19395996, 26865669]; genistein [PMID 26865669]; hexestrol [PMID 26865669]; hyaluronic acid [PMID 12402308]; hydrogen peroxide [PMID 22261521]; irinotecan [PMID 36191607]; lipopolysaccharide [PMID 10975854, 11739494, 11779202, 35953652]; lithocholic acid [PMID 19782465]; malathion [PMID 37047231]; mestranol [PMID 26865669]; mono(2-ethylhexyl) phthalate [PMID 36695872]; nickel atom [PMID 25583101]; nickel sulfate [PMID 16780908, 22714537]; ochratoxin A [PMID 22124623]; okadaic acid [PMID 31115591]; oleanolic acid [PMID 36191607]; ouabain [PMID 28795476]; ozone [PMID 16330353, 16716893, 31476115].
PLAUR is affected by paracetamol [PMID 17562736, 25458485]; pentanal [PMID 26079696]; phenytoin [PMID 14741686]; pinostrobin [PMID 37777166]; piroxicam [PMID 21858171]; poly(ethylene glycol) [PMID 24888373]; potassium dichromate [PMID 23718831]; progesterone [PMID 20660070]; propanal [PMID 26079696]; quercetin [PMID 21308698, 22511755]; raloxifene hydrochloride [PMID 16277677, 26865669]; sevoflurane [PMID 35953652]; silicon dioxide [PMID 19073995, 22300531, 23221170, 25351596, 25895662, 33720480]; sodium arsenite [PMID 20371982, 25879800, 36089002]; sodium dichromate [PMID 10438662, 12760830]; sodium dodecyl sulfate [PMID 31734321]; sotorasib [PMID 36139627]; sunitinib [PMID 31533062]; tert-butyl hydroperoxide [PMID 15336504]; testosterone [PMID 21592394]; thalidomide [PMID 16288038]; trametinib [PMID 36139627]; triclosan [PMID 30510588]; tris(2-butoxyethyl) phosphate [PMID 29024780]; ursolic acid [PMID 36191607].
PLAUR is affected by valproic acid [PMID 25979313]; valsartan [PMID 19225232]; vanadyl sulfate [PMID 16330358].
PLAUR is in a complex with CTNNB1; FOSL1; G3BP1; H4C1; H4C11; H4C12; H4C13; H4C14; H4C15; H4C16; H4C2; H4C3; H4C4; H4C5; H4C6; H4C8; H4C9; JUN; SORL1; TCF4.